# mmu-miR-3063-3p

Organism: Mus musculus
Source: miRTarBase
Content: experimentally tested microRNA to target interactions; genes are those of the organism named

Weak evidence from HITS-CLIP, PMID 23142080 (3):
- Arl4a (ADP-ribosylation factor-like 4A)
- Lpar6 (lysophosphatidic acid receptor 6)
- Samd4 (sterile alpha motif domain containing 4)

Weak evidence from HITS-CLIP, PMID 25083871 (7):
Rdh1, Clk4, Lrtm1, Smg1, Gid4, Acad9, Tfcp2l1
